# CG11600, CG11600 gene product from transcript CG11600-RB (Drosophila melanogaster)

Lipid-related gene in the LIPID MAPS Proteome Database (LMP009019). Gene ID 41555. UniProt Q9VG48.

Synonyms: Dmel\CG11600
Map Location: 87C3-87C3
Similarity: Belongs to the AB hydrolase superfamily. Lipase family.
GO function: hydrolase activity, acting on ester bonds (IEA)
GO process: lipid catabolic process (IEA)
Domains: Alpha/Beta hydrolase fold; Alpha/beta hydrolase fold-1; Lipase, eukaryotic; Partial AB-hydrolase lipase domain